EC 1.18.1.5: putidaredoxin-NAD+ reductase (BRENDA)
Reaction: reduced putidaredoxin + NAD+ = oxidized putidaredoxin + NADH + H+
Class: Oxidoreductases > Acting on iron-sulfur proteins as donors > With NAD+ or NADP+ as acceptor
Synonyms: camA, Pdr, putidaredoxin reductase

Protein:
- Pseudomonas putida [Smith 2004, Churbanova 2010, Roome Jr. 1983, Ba 2013, Scheps 2011, Jo 2017, Johnson 2016]
- camA (P16640); Pseudomonas putida [Sevrioukova 2004, Kim 2009, Reipa 2007, Sevrioukova 2010, Peterson 1990, Sevrioukova 2002, Kuznetsov 2005, Sevrioukova 2003]
- camA (P16640) (the genes responsible for early steps of D-camphor degradation, i.e. 5-exo-hydroxycamphor dehydrogenase, camD gene, cytochrome P-450cam, camC, NADH-putidaredoxin reductase camA, and putidaredoxin camB form an operon, camDCAB, and are under negative control by the gene camR located immediately upstream from the camD gene); Pseudomonas putida [Koga 1989]

Natural substrates and products:
- reduced putidaredoxin + NAD+ -> oxidized putidaredoxin + NADH + H+; Pseudomonas putida [Jo 2017, Johnson 2016]

Substrates and products:
- bulky side chains of Tyr33, Arg66, and Trp106 prevent tight binding of oxidized Pdx and facilitate dissociation of the reduced iron-sulfur protein from Pdr. Transfer of an electron from FAD to [2Fe-2S] can occur with various orientations between the cofactors through multiple electron transfer pathways that do not involve Trp106 but are likely to include Asp38 and Cys39; Pseudomonas putida [Kuznetsov 2005]
- reductase is a two-eleetron acceptor with no stable semiquinone intermediate being formed either during reduction or air reoxidation; Pseudomonas putida [Roome Jr. 1983]
- the midpoint oxidation-reduction potential of PdR is -369 mV at pH 7.6, which is more negative than the pyridine nucleotide NADH/NAD+. The midpoint potential is a hyperbolic function of increasing NAD+ concentration, such that at concentrations of pyridine nucleotide typically found in an intracellular environment, the midpoint potential would be -230 mV, thereby providing the thermodynamically favorable redox equilibria that enables electron transfer from NADH, with thermodynamic control of electron transfer. The PdRox:NAD+ complex is about 5 orders of magnitude weaker than PdRrd:NAD+ binding. These results support a compulsory ordered pathway to describe the electron-transfer processes; Pseudomonas putida [Reipa 2007]
- wild-type and His6 Pdr are able to function as NAD(H)-dependent dithiol/disulfide oxidoreductases catalyzing both forward and reverse reactions, NAD+-dependent oxidation of thiols, and NADH-dependent reduction of disulfides. This function of the flavoprotein can be dissociated from electron transfer to putidaredoxin; Pseudomonas putida [Sevrioukova 2002]
- 2 ferricytochrome c + NADH -> 2 ferrocytochrome c + NAD+ + H+; Pseudomonas putida [Sevrioukova 2010]
- Fe(CN)62- + NAD+ -> Fe(CN)63- + NADH + H+; Pseudomonas putida [Sevrioukova 2002]
- NADH + H+ + Fe(CN)63- -> NAD+ + Fe(CN)62-; Pseudomonas putida [Sevrioukova 2010]
- NADH + H+ + oxidized 2,6-dichlorophenolindophenol -> NAD+ + reduced 2,6-dichlorophenolindophenol; Pseudomonas putida [Sevrioukova 2010]
- putidaredoxin + NADH -> ?; Pseudomonas putida [Sevrioukova 2004]
- reduced 2,6-dichlorophenolindophenol + NAD+ -> oxidized 2,6-dichlorophenolindophenol + NADH + H+; Pseudomonas putida [Sevrioukova 2002]
- reduced putidaredoxin + ferricytochrome c -> oxidized putidaredoxin + ferrocytochrome c (the physiological electron acceptor, putidaredoxin, can be used to transfer electrons to ferri-cytochrome c in a putidaredoxin-dependent cytochrome c reductase assay); Pseudomonas putida [Roome Jr. 1983]
- reduced putidaredoxin + NAD+ -> oxidized putidaredoxin + NADH + H+; Pseudomonas putida [Sevrioukova 2010, Sevrioukova 2002]

Cofactors:
- FAD; Pseudomonas putida [Sevrioukova 2004]
- FAD (1 mol FAD per mol of protein. Charge-transfer bands indicate a close association of the pyridine nucleotide and the reduced flavin); Pseudomonas putida [Roome Jr. 1983]
- FAD (dependent on); Pseudomonas putida [Johnson 2016]
- iron-sulfur centre ([2Fe-2S] cluster); Pseudomonas putida [Kuznetsov 2005]
- NAD+; Pseudomonas putida [Jo 2017, Johnson 2016]
- NAD+ (both WT and His6-Pdr are partially present as an NAD+-bound form); Pseudomonas putida [Sevrioukova 2002]
- NAD+ (charge-transfer bands indicate a close association of the pyridine nucleotide and the reduced flavin); Pseudomonas putida [Roome Jr. 1983]
- NADH (dependent); Pseudomonas putida [Sevrioukova 2004]

KM:
- 0.017 mM for NADH (mutant R65A, pH 7.5, 25°C, cosubstrate dichlorophenolindophenol); Pseudomonas putida [Sevrioukova 2010]
- 0.018 mM for NADH (mutant R310A, pH 7.5, 25°C, cosubstrate dichlorophenolindophenol); Pseudomonas putida [Sevrioukova 2010]
- 0.022 mM for NADH (mutant R339A, pH 7.5, 25°C, cosubstrate dichlorophenolindophenol); Pseudomonas putida [Sevrioukova 2010]
- 0.025 mM for NADH (mutant R339A, pH 7.5, 25°C, cosubstrate K3Fe(CN)6); Pseudomonas putida [Sevrioukova 2010]
- 0.027 mM for NADH (wild-type, pH 7.5, 25°C, cosubstrate dichlorophenolindophenol); Pseudomonas putida [Sevrioukova 2010]
- 0.029 mM for NADH (mutant K409A, pH 7.5, 25°C, cosubstrate K3Fe(CN)6); Pseudomonas putida [Sevrioukova 2010]
- 0.029 mM for oxidized 2,6-dichlorophenolindolphenol (mutant R65A, pH 7.5, 25°C); Pseudomonas putida [Sevrioukova 2010]
- 0.031 mM for NADH (mutant K409A, pH 7.5, 25°C, cosubstrate dichlorophenolindophenol); Pseudomonas putida [Sevrioukova 2010]
- 0.034 mM for NADH (mutant R65A, pH 7.5, 25°C, cosubstrate K3Fe(CN)6); Pseudomonas putida [Sevrioukova 2010]
- 0.036 mM for Fe(CN)63- (mutant K409A, pH 7.5, 25°C); Pseudomonas putida [Sevrioukova 2010]
- 0.036 mM for NADH (mutant K387A, pH 7.5, 25°C, cosubstrate K3Fe(CN)6); Pseudomonas putida [Sevrioukova 2010]
- 0.036 mM for NADH (mutant R310A, pH 7.5, 25°C, cosubstrate K3Fe(CN)6); Pseudomonas putida [Sevrioukova 2010]
- 0.037 mM for NADH (mutant R310E, pH 7.5, 25°C, cosubstrate K3Fe(CN)6); Pseudomonas putida [Sevrioukova 2010]
- 0.037 mM for NADH (mutant R310E, pH 7.5, 25°C, cosubstrate dichlorophenolindophenol); Pseudomonas putida [Sevrioukova 2010]
- 0.038 mM for NADH (wild-type, pH 7.5, 25°C, cosubstrate K3Fe(CN)6); Pseudomonas putida [Sevrioukova 2010]
- 0.04 mM for Fe(CN)63- (mutant R310E, pH 7.5, 25°C); Pseudomonas putida [Sevrioukova 2010]
- 0.04 mM for Fe(CN)63- (wild-type, pH 7.5, 25°C); Pseudomonas putida [Sevrioukova 2010]
- 0.042 mM for NADH (mutant K387A, pH 7.5, 25°C, cosubstrate dichlorophenolindophenol); Pseudomonas putida [Sevrioukova 2010]
- 0.043 mM for Fe(CN)63- (mutant N384A, pH 7.5, 25°C); Pseudomonas putida [Sevrioukova 2010]
- 0.044 mM for Fe(CN)63- (mutant K387A, pH 7.5, 25°C); Pseudomonas putida [Sevrioukova 2010]
- 0.045 mM for Fe(CN)63- (mutant R339A, pH 7.5, 25°C); Pseudomonas putida [Sevrioukova 2010]
- 0.05 mM for Fe(CN)63- (mutant R65A, pH 7.5, 25°C); Pseudomonas putida [Sevrioukova 2010]
- 0.05 mM for NADH (mutant N384A, pH 7.5, 25°C, cosubstrate K3Fe(CN)6); Pseudomonas putida [Sevrioukova 2010]
- 0.05 mM for NADH (mutant N384A, pH 7.5, 25°C, cosubstrate dichlorophenolindophenol); Pseudomonas putida [Sevrioukova 2010]
- 0.083 mM for oxidized 2,6-dichlorophenolindolphenol (mutant K387A, pH 7.5, 25°C); Pseudomonas putida [Sevrioukova 2010]
- 0.083 mM for oxidized 2,6-dichlorophenolindolphenol (mutant N384A, pH 7.5, 25°C); Pseudomonas putida [Sevrioukova 2010]
- 0.091 mM for oxidized 2,6-dichlorophenolindolphenol (mutant K409A, pH 7.5, 25°C); Pseudomonas putida [Sevrioukova 2010]
- 0.097 mM for oxidized 2,6-dichlorophenolindolphenol (wild-type, pH 7.5, 25°C); Pseudomonas putida [Sevrioukova 2010]
- 0.125 mM for oxidized 2,6-dichlorophenolindolphenol (mutant R310A, pH 7.5, 25°C); Pseudomonas putida [Sevrioukova 2010]
- 0.125 mM for oxidized 2,6-dichlorophenolindolphenol (mutant R339A, pH 7.5, 25°C); Pseudomonas putida [Sevrioukova 2010]
- 0.143 mM for Fe(CN)63- (mutant R310A, pH 7.5, 25°C); Pseudomonas putida [Sevrioukova 2010]
- 0.2 mM for oxidized 2,6-dichlorophenolindolphenol (mutant R310E, pH 7.5, 25°C); Pseudomonas putida [Sevrioukova 2010]

kcat:
- 126 s-1 for Fe(CN)62- (pH 8.0, 25°C); Pseudomonas putida [Sevrioukova 2002]
- 1485 s-1 for Fe(CN)63- (mutant R310A, pH 7.5, 25°C); Pseudomonas putida [Sevrioukova 2010]
- 203 s-1 for oxidized 2,6-dichlorophenolindolphenol (mutant R65A, pH 7.5, 25°C); Pseudomonas putida [Sevrioukova 2010]
- 264 s-1 for reduced putidaredoxin (pH 8.0, 25°C); Pseudomonas putida [Sevrioukova 2002]
- 283 s-1 for oxidized 2,6-dichlorophenolindolphenol (mutant R310E, pH 7.5, 25°C); Pseudomonas putida [Sevrioukova 2010]
- 288 s-1 for oxidized 2,6-dichlorophenolindolphenol (mutant R339A, pH 7.5, 25°C); Pseudomonas putida [Sevrioukova 2010]
- 358 s-1 for oxidized 2,6-dichlorophenolindolphenol (mutant N384A, pH 7.5, 25°C); Pseudomonas putida [Sevrioukova 2010]
- 377 s-1 for oxidized 2,6-dichlorophenolindolphenol (mutant K409A, pH 7.5, 25°C); Pseudomonas putida [Sevrioukova 2010]
- 385 s-1 for oxidized 2,6-dichlorophenolindolphenol (wild-type, pH 7.5, 25°C); Pseudomonas putida [Sevrioukova 2010]
- 408 s-1 for oxidized 2,6-dichlorophenolindolphenol (mutant K387A, pH 7.5, 25°C); Pseudomonas putida [Sevrioukova 2010]
- 543 s-1 for Fe(CN)63- (mutant R339A, pH 7.5, 25°C); Pseudomonas putida [Sevrioukova 2010]
- 560 s-1 for Fe(CN)63- (mutant R65A, pH 7.5, 25°C); Pseudomonas putida [Sevrioukova 2010]
- 617 s-1 for oxidized 2,6-dichlorophenolindolphenol (mutant R310A, pH 7.5, 25°C); Pseudomonas putida [Sevrioukova 2010]
- 650 s-1 for NADH (mutant R339A, pH 7.5, 4°C); Pseudomonas putida [Sevrioukova 2010]
- 671 s-1 for Fe(CN)62- (pH 8.0, 25°C); Pseudomonas putida [Sevrioukova 2002]
- 720 s-1 for NADH (mutant R310E, pH 7.5, 4°C); Pseudomonas putida [Sevrioukova 2010]
- 729 s-1 for NADH (mutant R310A, pH 7.5, 4°C); Pseudomonas putida [Sevrioukova 2010]
- 754 s-1 for NADH (mutant R65A, pH 7.5, 4°C); Pseudomonas putida [Sevrioukova 2010]
- 755 s-1 for Fe(CN)63- (mutant K409A, pH 7.5, 25°C); Pseudomonas putida [Sevrioukova 2010]
- 772 s-1 for Fe(CN)63- (mutant K387A, pH 7.5, 25°C); Pseudomonas putida [Sevrioukova 2010]
- 780 s-1 for NADH (mutant K387A, pH 7.5, 4°C); Pseudomonas putida [Sevrioukova 2010]
- 790 s-1 for Fe(CN)63- (mutant R310E, pH 7.5, 25°C); Pseudomonas putida [Sevrioukova 2010]
- 800 s-1 for NADH (mutant K409A, pH 7.5, 4°C); Pseudomonas putida [Sevrioukova 2010]
- 806 s-1 for NADH (wild-type, pH 7.5, 4°C); Pseudomonas putida [Sevrioukova 2010]
- 820 s-1 for NADH (mutant N384A, pH 7.5, 4°C); Pseudomonas putida [Sevrioukova 2010]
- 898 s-1 for Fe(CN)63- (mutant N384A, pH 7.5, 25°C); Pseudomonas putida [Sevrioukova 2010]
- 982 s-1 for Fe(CN)63- (wild-type, pH 7.5, 25°C); Pseudomonas putida [Sevrioukova 2010]

Specific activity:
- 34.4 µmol/min/mg (pH 8.0, temperature not specified in the publication); Pseudomonas putida [Roome Jr. 1983]

Expression:
- the genes responsible for early steps of D-camphor degradation, i.e. 5-exo-hydroxycamphor dehydrogenase, camD gene, cytochrome P-450cam, camC, NADH-putidaredoxin reductase camA, and putidaredoxin camB form an operon, camDCAB, and are under negative control by the gene camR located immediately upstream from the camD gene; Pseudomonas putida [Koga 1989]

Variants:
- expression of wild-type as His-tagged protein. Molecular, spectral, and electron transferring properties of recombinant His6-Pdr to artificial and native electron acceptors are similar to those of the wild-type protein. Contrary to wild-type, under anaerobic conditions, NAD+ induces in His6 Pdr spectral changes indicative of flavin reduction and formation of the charge transfer complex between the reduced FAD and NAD+; Pseudomonas putida [Sevrioukova 2002]
- for expression in Escherichia coli, change of the rare start codon, GTG, results in an 18fold increase in the level of expression of the protein to 7.4 mg/g wet weight of cells; Pseudomonas putida [Peterson 1990]
- functional expression in Escherichia coli of tricistronic constructs consisting of P450cam and the auxiliary proteins, Pd and PdR. Transformed bacterial whole cells efficiently oxidize (1R)-(+)-camphor to 5-exo-hydroxycamphor and interestingly limonene to (-)-perillyl alcohol. These bioengineered Escherichia coli cells possess a heterologous selfsufficient P450 catalytic system; Pseudomonas putida [Kim 2009]
- C73G (surface mutation facilitating crystallization without affecting cluster ligation and with only minor effects on activity); Pseudomonas putida [Smith 2004]
- C73S (mutation improves protein stability. Decreasing order of stability is C73S/C85S, C73S, C85S, wild-type Pdx); Pseudomonas putida [Sevrioukova 2003]
- C73S/C85S (mutation improves protein stability. Decreasing order of stability is C73S/C85S, C73S, C85S, wild-type Pdx); Pseudomonas putida [Sevrioukova 2003]
- C85S (mutation improves protein stability. Decreasing order of stability is C73S/C85S, C73S, C85S, wild-type Pdx); Pseudomonas putida [Sevrioukova 2003]
- D38A (mutation does not affect assembly of the [2Fe-2S] cluster and results in a marginal change in the redox potential of Pdx. 45% of wild-type activity); Pseudomonas putida [Kuznetsov 2005]
- D38N (mutation does not affect assembly of the [2Fe-2S] cluster and results in a marginal change in the redox potential of Pdx. 33% of wild-type activity); Pseudomonas putida [Kuznetsov 2005]
- K339A (moderate decrease in the binding affinity and reduction of Pdx); Pseudomonas putida [Sevrioukova 2010]
- K387A (moderate decrease in the binding affinity and reduction of Pdx); Pseudomonas putida [Sevrioukova 2010]
- K409A (moderate decrease in the binding affinity and reduction of Pdx); Pseudomonas putida [Sevrioukova 2010]
- N384A (mutation has no effect on the Pdr-Pdx interaction); Pseudomonas putida [Sevrioukova 2010]
- R310A (mutation lowers the interprotein electron tranfer rate by 20-30fold without perturbing the Pdx association step); Pseudomonas putida [Sevrioukova 2010]
- R310E (mutation decreases both the Pdr-to-Pdx ET and partner binding affinity by 100- and 8fold, respectively); Pseudomonas putida [Sevrioukova 2010]
- R65A (mutation lowers the interprotein electron tranfer rate by 20-30fold without perturbing the Pdx association step); Pseudomonas putida [Sevrioukova 2010]
- R66A (mutation does not affect assembly of the [2Fe-2S] cluster and results in a marginal change in the redox potential of Pdx. 25% of wild-type activity); Pseudomonas putida [Kuznetsov 2005]
- R66E (mutation does not affect assembly of the [2Fe-2S] cluster and results in a marginal change in the redox potential of Pdx. 21% of wild-type activity); Pseudomonas putida [Kuznetsov 2005]
- W106A (mutation does not affect assembly of the [2Fe-2S] cluster and results in a marginal change in the redox potential of Pdx. 54% of wild-type activity); Pseudomonas putida [Kuznetsov 2005]
- W106Delta (mutation does not affect assembly of the [2Fe-2S] cluster and results in a marginal change in the redox potential of Pdx. 102% of wild-type activity); Pseudomonas putida [Kuznetsov 2005]
- W106F (mutation does not affect assembly of the [2Fe-2S] cluster and results in a marginal change in the redox potential of Pdx. 83% of wild-type activity); Pseudomonas putida [Kuznetsov 2005]
- Y33A (mutation does not affect assembly of the [2Fe-2S] cluster and results in a marginal change in the redox potential of Pdx. 26% of wild-type activity); Pseudomonas putida [Kuznetsov 2005]
- Y33F (mutation does not affect assembly of the [2Fe-2S] cluster and results in a marginal change in the redox potential of Pdx. 21% of wild-type activity); Pseudomonas putida [Kuznetsov 2005]

Subunits:
- Pdr-Pdx complex formation is mainly driven by steric complementarity, bulky side chains of Tyr33, Arg66, and Trp106 prevent tight binding of oxidized Pdx and facilitate dissociation of the reduced iron-sulfur protein from Pdr; Pseudomonas putida [Kuznetsov 2005]
- cross-linking of putidaredoxin and putidaredoxin reductase by 1-ethyl 3-[3-(dimethylamino)propyl]carbodiimide, EDC. EDC promotes formation of stoichiometric Pdr-Pdx complexes only when carboxyl groups on putidaredoxin are activated. The putidaredoxin-putidaredoxin reductase C73S/C85S conjugate protein is more efficient in electron transfer to cytochrome c and, in the presence of saturating levels of P450cam, more effectively supports camphor hydroxylation. The cross-linked complex is physiologically relevant and represents a suitable model for mechanistic studies, and molecular recognition between putidaredoxin and putidaredoxin reductase is redox-controlled and assisted by the putidaredoxin Glu72 and putidaredoxin reducase Lys409 charge-charge interactions; Pseudomonas putida [Churbanova 2010]
- dimer (both WT and His6-Pdr undergo a monomer-dimer association-dissociation); Pseudomonas putida [Sevrioukova 2002]
- dimer (x-ray crystallography); Pseudomonas putida [Sevrioukova 2004]
- monomer (both WT and His6-Pdr undergo a monomer-dimer association-dissociation); Pseudomonas putida [Sevrioukova 2002]

Crystal structure:
- computational modeling based on crystal structures of putidaredoxin Ptxand putidaredoxin reductase PdR. In the model, Pdx is docked above the isoalloxazine ring of FAD of Pdr with the distance between the flavin and [2Fe-2S] of 14.6 A. This mode of interaction allows Pdx to easily adjust and optimize orientation of its cofactor relative to Pdr. The key residues of Pdx located at the center are Asp38 and Trp106, and at the edge of the protein-protein interface are Tyr33 and Arg66; Pseudomonas putida [Kuznetsov 2005]
- crystal structure of a covalently linked putidaredoxin reductase (Pdr)-putidaredoxin (Pdx) complex. Residues R65 and R310 are the key elements required for the formation of a productive electron transfer complex with Pdx. The C-terminal lysine cluster assists in Pdx docking by fine-tuning Pdr-Pdx interactions to achieve the optimal geometry between the redox centers, and the basic surface residues in Pdr-like ferredoxin reductases not only define specificity for the redox partner but also may facilitate its dissociation; Pseudomonas putida [Sevrioukova 2010]
- crystal structures of C73S/C85S and C73S mutants, to 1.47 A and 1.65 A resolution, respectively, are nearly identical and very similar to those of bovine adrenodoxin and Escherichia coli ferredoxin. In particular, formation of a hydrogen bond between the side-chain of Y51 and the carbonyl oxygen atom of E77 and the presence of two well-ordered water molecules linking the interaction domain and the C-terminal peptide to the core of the molecule are unique to Pdx. The folding topology of the NMR model is similar to that of the X-ray structure of Pdx. W106, important in the Pdr-to-Pdx and Pdx-to-P450cam electron transfer reactions, is in a position to regulate and/or mediate electron transfer to or from the [2Fe2S] center of Pdx; Pseudomonas putida [Sevrioukova 2003]
- mutant C73G, to 1.9 A resolution. The C2 crystal contains three putidaredoxin molecules in the asymmetric unit. Findings show a unanimous structure in some regions crucial for electron-transfer interactions, including the cluster-binding loop 39-48 and the cytochrome-interaction region of Asp38 and Trp106. In addition, the Cys45 amide group donates a hydrogen bond to cluster sulfur S1, with Ala46 adopting an Lalpha conformation; Pseudomonas putida [Smith 2004]
- sitting drop vapour diffusion method with 1.5 M lithium sulfate, 0.15 M lithium acetate, 0.1 M lithium formate, 2% (v/v) glycerol, 1 mM dithiothreitol, and 0.1 M Bis-Tris-propane (pH 8.0); Pseudomonas putida [Sevrioukova 2004]

Cloning:
- enzyme fused to the carboxy-terminus of CYP101A1 (P450cam), expressed in Escherichia coli BL21(DE3) cells; Pseudomonas putida [Johnson 2016]
- expression in Escherichia coli; Pseudomonas putida [Kim 2009, Reipa 2007, Peterson 1990, Kuznetsov 2005]

Purification:
- simple purification procedure; Pseudomonas putida [Roome Jr. 1983]

Application:
- synthesis (omega-hydroxylation of medium-chain n-alkanes and primary alcohols by CYP153 enzymes from Mycobacterium marinum and Polaromonas sp. strain JS666 in presence of putidaredoxin and putidaredoxin reductase. Without putidaredoxin and putidaredoxin reductase, CYP153A16 shows negligible P450 oxidation activity towards n-octane); Pseudomonas putida [Scheps 2011]
- synthesis (stereoselective production of pravastatin from avastatin by Escherichia coli co-expressing putidaredoxin reductase and putidaredoxin from Pseudomonas putida with cytochrome P450 105A3 from Streptomyces carbophilus. Improved active P450 expression leads to 4.1fold increase in pravastatin yield); Pseudomonas putida [Ba 2013]

Names used:
- Pdr; Pseudomonas putida [Sevrioukova 2004, Reipa 2007, Sevrioukova 2010, Sevrioukova 2002, Jo 2017, Johnson 2016]
- putidaredoxin reductase; Pseudomonas putida [Sevrioukova 2002]
- putidaredoxin reductase (component of the soluble cytochrome P450cam-dependent monooxygenase system); Pseudomonas putida [Sevrioukova 2004]

References:
[Sevrioukova 2004] Sevrioukova, I.F.; Li, H.; Poulos, T.L. Crystal structure of putidaredoxin reductase from Pseudomonas putida, the final structural component of the cytochrome P450cam monooxygenase (2004), J. Mol. Biol., 336, 889-902.
[Kim 2009] Kim, D.; Ortiz de Montellano, P.R. Tricistronic overexpression of cytochrome P450cam, putidaredoxin, and putidaredoxin reductase provides a useful cell-based catalytic system (2009), Biotechnol. Lett., 31, 1427-1431.
[Smith 2004] Smith, N.; Mayhew, M.; Holden, M.; Kelly, H.; Robinson, H.; Heroux, A.; Vilker, V.; Gallagher, D. Structure of C73G putidaredoxin from Pseudomonas putida (2004), Acta Crystallogr. Sect. D, 60, 816-822.
[Reipa 2007] Reipa, V.; Holden, M.J.; Vilker, V.L. Association and redox properties of the putidaredoxin reductase-nicotinamide adenine dinucleotide complex (2007), Biochemistry, 46, 13235-13244.
[Sevrioukova 2010] Sevrioukova, I.F.; Poulos, T.L. Arginines 65 and 310 in putidaredoxin reductase are critical for interaction with putidaredoxin (2010), Biochemistry, 49, 5160-5166.
[Churbanova 2010] Churbanova, I.Y.; Poulos, T.L.; Sevrioukova, I.F. Production and characterization of a functional putidaredoxin reductase-putidaredoxin covalent complex (2010), Biochemistry, 49, 58-67.
[Koga 1989] Koga, H.; Yamaguchi, E.; Matsunaga, K.; Aramaki, H.; Horiuchi, T. Cloning and nucleotide sequences of NADH-putidaredoxin reductase gene (camA) and putidaredoxin gene (camB) involved in cytochrome P-450cam hydroxylase of Pseudomonas putida (1989), J. Biochem., 106, 831-836.
[Roome Jr. 1983] Roome Jr., P.; Philley, J.; Peterson, J. Purification and properties of putidaredoxin reductase (1983), J. Biol. Chem., 258, 2593-2598.
[Peterson 1990] Peterson, J.A.; Lorence, M.C.; Amarneh, B. Putidaredoxin reductase and putidaredoxin. Cloning, sequence determination, and heterologous expression of the proteins (1990), J. Biol. Chem., 265, 6066-6073.
[Sevrioukova 2002] Sevrioukova, I.F.; Poulos, T.L. Putidaredoxin reductase, a new function for an old protein (2002), J. Biol. Chem., 277, 25831-25839.
[Kuznetsov 2005] Kuznetsov, V.Y.; Blair, E.; Farmer, P.J.; Poulos, T.L.; Pifferitti, A.; Sevrioukova, I.F. The putidaredoxin reductase-putidaredoxin electron transfer complex: theoretical and experimental studies (2005), J. Biol. Chem., 280, 16135-16142.
[Sevrioukova 2003] Sevrioukova, I.; Garcia, C.; Li, H.; Bhaskar, B.; Poulos, T. Crystal structure of putidaredoxin, the [2Fe-2S] component of the P450cam monooxygenase system from Pseudomonas putida (2003), J. Mol. Biol., 333, 377-392.
[Ba 2013] Ba, L.; Li, P.; Zhang, H.; Duan, Y.; Lin, Z. Engineering of a hybrid biotransformation system for cytochrome P450sca-2 in Escherichia coli (2013), Biotechnol. J., 8, 785-793.
[Scheps 2011] Scheps, D.; Malca, S.H.; Hoffmann, H.; Nestl, B.M.; Hauer, B. Regioselective omega-hydroxylation of medium-chain n-alkanes and primary alcohols by CYP153 enzymes from Mycobacterium marinum and Polaromonas sp. strain JS666 (2011), Org. Biomol. Chem., 9, 6727-6733.
[Jo 2017] Jo, H.; Park, S.; Le, T.; Ma, S.; Kim, D.; Ahn, T.; Joung, Y.; Yun, C. Peroxide-dependent oxidation reactions catalyzed by CYP191A1 from Mycobacterium smegmatis (2017), Biotechnol. Lett., 39, 1245-1252 .
[Johnson 2016] Johnson, E.O.; Wong, L.L. Partial fusion of a cytochrome P450 system by carboxy-terminal attachment of putidaredoxin reductase to P450cam (CYP101A1) (2016), Catal. Sci. Technol., 6, 7549-7560 .